phosphatidylinositol (PtdIns) 3-kinase complex (functions in autophagy)
Organism: Saccharomyces cerevisiae S288C
Source: CYC2008 curated catalogue

Subunits:
1. ATG14
2. VPS15
3. VPS30
4. VPS34

Method: Affinity Capture-Western,Affinity Capture-MS
References: PMID 11157979